NOP58 (NOP58 ribonucleoprotein)
Homo sapiens, PhosphoSitePlus regulatory sites

Protein type: Cell development/differentiation; Nucleolus; RNA-binding
UniProt: Q9Y2X3

Modified sites with a known effect (1):
- S502 phosphorylation: HIKEEPLsEEEPCTS | function: sumoylation | note: required for sumoylation of K497 | PMID 20797634
